# Yersinia YopE to ITGA/B-RHOG-RAC signaling pathway
KEGG network element N01102, Homo sapiens
Type: Pathogen

## Definition
YopE -| RAC1

## Steps
(1) YopE (yopE) inhibits RAC1.

## Perturbants
K23473 (YopE)  yopE; outer membrane virulence protein YopE

## Genes
RAC1; Rac family small GTPase 1 (GeneID 5879)

## Network maps
Yersinia (nt06183)

## Pathways
Yersinia infection (hsa05135)

## Diseases
Plague (H00297)
Yersiniosis (H00298)

## References
Roppenser B et al. Yersinia enterocolitica differentially modulates RhoG activity in host cells. J Cell Sci 122:696-705 (2009) doi:10.1242/jcs.040345
Aepfelbacher M et al. Activity modulation of the bacterial Rho GAP YopE: an inspiration for the investigation of mammalian Rho GAPs. Eur J Cell Biol 90:951-4 (2011) doi:10.1016/j.ejcb.2010.12.004
